A drug

Properties:
- Type: Peptide
- Sequence: AVQGPEETVT QDCLQLIADS ETPTIQKGSY TFVPWLLSFK RGSALEEKEN KILVKETGYF FIYGQVLYTD KTYAMGHLIQ RKKVHVFGDE LSLVTLFRCI QNMPETLPNN SCYSAGIAKL EEGDELQLAI PRENAQISLD GDVTFFGALK LL

Efficacy:
- Antineoplastic

Targets:
- TNFSF13B (BAFF, CD257)

Pathways of the targets:
- NF-kappa B signaling pathway (hsa04064)

The drug described above: Ardenermin (USAN)
KEGG drug D02979
Also called: BLyS (TN)

Classification:
- Target-based classification of drugs > Cytokines and receptors > Cytokines > Tumor necrosis factors > TNFSF13B (BAFF, CD257)

Comment:
- B cell survival factor that affects B cell representation and serum immunoglobulins in patients with congenital or acquired immunodeficiencis (tumor necrosis factor)

Cross-references:
- CAS: 305391-49-5
- PubChem: 17397135
